Possible Homo sapiens genes, matched automatically to the figure's text: SESN1, SESN3, KEAP1, GRB2, RAC1, NOX4, NOX1, PTEN, PDK1

Caption: Cellular responses to RAS-driven production of reactive oxygen species. In physiological conditions, RAS proteins (KRAS, HRAS, and NRAS) alternate between their GDP- and GTP-bound states which are regulated by guanine nucleotide exchange factors (GEFs) and GTPase-activating proteins (GAPs) []. Binding of a receptor tyrosine kinase (RTK) to its ligand induces its dimerization and autophosphorylation, which in turn allows the recruitment of SH2 domain-containing proteins such as GRB2 that recruits the GEF protein SOS which then activates RAS [,]. In cancer, RAS is activated by a number of mechanisms including activating mutations in one of the RAS genes, overexpression of RTKs, and loss of GAP proteins (reviewed in []). In its GTP-bound state, RAS activates a number of downstream effector pathways that elevate the level of reactive oxygen species (ROS) in multiple ways []. The mitogen-activated protein kinase (MAPK) pathway leads to the transcriptional activation of NOX1 which codes for NADPH oxidase 1, a member of the NADPH oxidase enzyme family that catalyzes the one-electron transfer of oxygen to generate superoxide at the plasma membrane [,]. In addition, phosphorylation of the p47phox Nox1 subunit by protein kinase C δ (PKCδ) induces its translocation to the plasma membrane []. Another study provided evidence that RAS-induced ROS production is dependent on RAC1 and NOX4, another member of the NADPH oxidase enzyme family []. The RAF–MEK–ERK pathway causes the transcriptional repression of sestrin family genes, SESN1 and SESN3, which code for antioxidant modulators of peroxiredoxins []. Another important signaling pathway downstream of RAS is the pleiotropic PI3K/AKT pathway []. Importantly, the PI3K/AKT pathway is frequently activated in human cancers in a RAS-independent manner following a mutation or amplification of PIK3CA which codes for the p110α catalytic subunit of the phosphatidylinositol 3-kinase (PI3K) or following inactivation of PTEN, a gene encoding the tumor suppressor phosphatase and tensing homolog, which dephosphorylates phosphatidylinositol 3,4,5-triphosphate (PIP3) to phosphatidylinositol 4,5-bisphosphate (PIP2), thereby terminating PI3K-dependent signaling []. The accumulation of PIP3 facilitates the localization of PH domain-containing proteins such as AKT and PDK1 to the plasma membrane where AKT is activated following its phosphorylation by PDK1 [,,] and mTORC2 [,,]. Activated AKT phosphorylates a large number of proteins involved in diverse cellular processes []. Importantly, PI3K/AKT signaling has been implicated in the activation of NOX activity [,]. Moreover, phosphorylation of AKT induces its translocation to the mitochondrial matrix and inner membrane [], where it can phosphorylate GSK-3β, thereby lifting the negative regulation of pyruvate dehydrogenase and α-ketoglutarate dehydrogenase, two complexes that produce superoxide and H2O2 [,,]. Note that reactive oxygen species (ROS) do not travel through the cell since they react with the next molecule. However, ROS can be converted into H2O2 which moves into the cells and penetrates the nucleus, where it can be converted into hydroxyl radicals (•OH−) when it comes in contact with ferrous ions []. Hydroxyl radicals in turn cause oxidative DNA damage, and sustained DNA damage eventually causes cellular senescence. Cells can adapt via two mechanisms: (1) increased expression of antioxidants following inactivation of KEAP1 and/or upregulation of NRF2 [], or (2) increased expression of BER enzymes and accessory factors such as CUT domains [,,,,,].
Paper: CUT Domain Proteins in DNA Repair and Cancer. Zubaidah M. Ramdzan, et al. Cancers (Basel). 2021 Jun;13(12):2953. PMC8231510, F2
Pathway figure: CUT Domain Proteins in DNA Repair and Cancer
